A KEGG ortholog group

Pathways
- cAMP signaling pathway (map04024)
- Neuroactive ligand-receptor interaction (map04080)
- Regulation of lipolysis in adipocytes (map04923)

Functional classification
- KEGG Orthology (KO) > Brite Hierarchies > Protein families: signaling and cellular processes > G protein-coupled receptors
- G protein-coupled receptors > Rhodopsin family > Peptide > Neuropeptide Y

This ortholog is neuropeptide Y receptor type 1.
KEGG ortholog K04204
Symbol: NPY1R

Genes in model organisms
- Homo sapiens (human): NPY4R2, NPY1R, NPY4R
- Mus musculus (house mouse): Npy1r
- Rattus norvegicus (rat): Npy1r
- Danio rerio (zebrafish): npy8br, npy8ar, npy1r

Cross-references
- GO: 0004983

References
- Herzog H et al. Genomic organization, localization, and allelic differences in the gene for the human neuropeptide Y Y1 receptor. J Biol Chem 268:6703-7 (1993) PMID:8095935
